Ortholog: cytochrome P450 monooxygenase
KEGG ortholog K16389
Symbol: amphN, nysN, fscP, pimG

## Pathways
* Type I polyketide structures (map01052)
